Organism: Kosmotoga olearia (strain ATCC BAA-1733 / DSM 21960 / TBF 19.5.1)

Sub-pathway: CoA from (R)-pantothenate
Step 1 of 5: Type III pantothenate kinase, gene coaX (Kole_1748), UniProt C5CFU0, EC 2.7.1.33
  (R)-pantothenate + ATP = (R)-4'-phosphopantothenate + ADP + H(+) [RHEA:16373]
  Cofactors: NH4(+), K(+)
  Location: Cytoplasm
  Evidence for the pathway: by sequence model
Step 4 of 5: Phosphopantetheine adenylyltransferase, gene coaD (Kole_1708), UniProt C5CFP6, EC 2.7.7.3
  (R)-4'-phosphopantetheine + ATP + H(+) = 3'-dephospho-CoA + diphosphate [RHEA:19801]
  Cofactors: Mg(2+)
  Location: Cytoplasm
  Evidence for the pathway: by sequence model

Pathway: coenzyme A biosynthesis (cofactor biosynthesis) in Kosmotoga olearia (strain ATCC BAA-1733 / DSM 21960 / TBF 19.5.1).
